Pathway: gluconeogenesis
Organism: Escherichia fergusonii (strain ATCC 35469 / DSM 13698 / CCUG 18766 / IAM 14443 / JCM 21226 / LMG 7866 / NBRC 102419 / NCTC 12128 / CDC 0568-73)

Class: Carbohydrate biosynthesis

Member: Phosphoenolpyruvate carboxykinase (ATP), gene pckA (EFER_3369), UniProt B7LSA4, EC 4.1.1.49
  oxaloacetate + ATP = phosphoenolpyruvate + ADP + CO2 [RHEA:18617]
  Cofactors: Mn(2+)
  Location: Cytoplasm
  Function: Involved in the gluconeogenesis. Catalyzes the conversion of oxaloacetate (OAA) to phosphoenolpyruvate (PEP) through direct phosphoryl transfer between the nucleoside triphosphate and OAA.
  Evidence for the pathway: by sequence model
Member: Glucose-6-phosphate isomerase, gene pgi (EFER_4117), UniProt B7LKZ8, EC 5.3.1.9
  alpha-D-glucose 6-phosphate = beta-D-fructose 6-phosphate [RHEA:11816]
  Location: Cytoplasm
  Evidence for the pathway: by sequence model
Member: Triosephosphate isomerase, gene tpiA (EFER_3854), UniProt B7LVC6, EC 5.3.1.1
  D-glyceraldehyde 3-phosphate = dihydroxyacetone phosphate [RHEA:18585]
  Location: Cytoplasm
  Evidence for the pathway: by sequence model
